L-Lysine + (2R,3R)-3-Methylornithine + ATP <=> (2R,3R)-3-Methylornithinyl-N6-lysine + Products of ATP breakdown
KEGG reaction R10011

Equation:
L-Lysine + (2R,3R)-3-Methylornithine + ATP <=> (2R,3R)-3-Methylornithinyl-N6-lysine + Products of ATP breakdown

Compounds:
- ATP (C00002, C10H16N5O13P3)
- L-Lysine (C00047, C6H14N2O2)
- Products of ATP breakdown (C07305)
- (2R,3R)-3-Methylornithine (C20277, C6H14N2O2)
- (2R,3R)-3-Methylornithinyl-N6-lysine (C20278, C12H26N4O3)

Substrate-product pairs:
- L-Lysine / (2R,3R)-3-Methylornithinyl-N6-lysine (RC00096)
- (2R,3R)-3-Methylornithine / (2R,3R)-3-Methylornithinyl-N6-lysine (RC00141)

Pathways:
- Lysine biosynthesis (map00300)
- Metabolic pathways (map01100)
- Microbial metabolism in diverse environments (map01120)

Enzymes:
- 3-methyl-D-ornithine---L-lysine ligase (EC 6.3.2.59)
- (EC 6.3.2.-)

Orthologs:
- 3-methylornithine--L-lysine ligase (pylC, K16181)

Comment:
- 3-methylornithine--L-lysine ligase

Cross-references:
- RHEA: 32766
